Organism: Bordetella pertussis (strain Tohama I / ATCC BAA-589 / NCTC 13251)

Sub-pathway: precorrin-2 from uroporphyrinogen III
Step 1 of 1: Siroheme synthase, gene cysG (BP1055), UniProt Q7VZ77, EC 2.1.1.107, 1.3.1.76, 4.99.1.4
  uroporphyrinogen III + 2 S-adenosyl-L-methionine = precorrin-2 + 2 S-adenosyl-L-homocysteine + H(+) [RHEA:32459]
  precorrin-2 + NAD(+) = sirohydrochlorin + NADH + 2 H(+) [RHEA:15613]
  siroheme + 2 H(+) = sirohydrochlorin + Fe(2+) [RHEA:24360]
  Evidence for the pathway: by sequence model

Sub-pathway: sirohydrochlorin from precorrin-2
Step 1 of 1: Siroheme synthase, gene cysG (BP1055), UniProt Q7VZ77, EC 2.1.1.107, 1.3.1.76, 4.99.1.4
  uroporphyrinogen III + 2 S-adenosyl-L-methionine = precorrin-2 + 2 S-adenosyl-L-homocysteine + H(+) [RHEA:32459]
  precorrin-2 + NAD(+) = sirohydrochlorin + NADH + 2 H(+) [RHEA:15613]
  siroheme + 2 H(+) = sirohydrochlorin + Fe(2+) [RHEA:24360]
  Function: Multifunctional enzyme that catalyzes the SAM-dependent methylations of uroporphyrinogen III at position C-2 and C-7 to form precorrin-2 via precorrin-1. Then it catalyzes the NAD-dependent ring dehydrogenation of precorrin-2 to yield sirohydrochlorin. Finally, it catalyzes the ferrochelation of sirohydrochlorin to yield siroheme.
  Evidence for the pathway: by sequence model

Pathway: adenosylcobalamin biosynthesis (cofactor biosynthesis) in Bordetella pertussis (strain Tohama I / ATCC BAA-589 / NCTC 13251).
